RMC1 (chromosome 18 open reading frame 8)
Signalling relations curated in SPIKE. Organism: Homo sapiens.

- Interacts with: MAPK14 (Y2H) [PMID 18624398]